MNXR102292: Cytochrome p450 4F12/4F2

Reaction: H(+) (MNXM1) + Ebastine (MNXM51766) + O2 (MNXM735438) + NADPH (MNXM738702) = NADP(+) (MNXM5) + Hydroxyebastine (MNXM8725) + H2O (WATER)
Mass and charge balanced.

The same reaction in each source database:
- BiGG P4504F123r (Cytochrome p450 4F12/4F2): H2O H2O + Nicotinamide adenine dinucleotide phosphate + Hydroxylated ebastine = H+ + Nicotinamide adenine dinucleotide phosphate - reduced + O2 O2 + Ebastine c
- VMH P4504F123r: O2 + h + Nicotinamide adenine dinucleotide phosphate - reduced + ebastine => Water + Nicotinamide adenine dinucleotide phosphate + hydroxylated ebastine
